Complex: DnaA-HU complex, variant hupAB
Organism: Escherichia coli K-12
Complex Portal accession: CPX-1961
Also called: DnaA-HUab-DNA-complex; DnaA-HUalpha/beta-DNA-complex; DnaA-HU-DNA complex; DnaA-DbhA-DbhB-DNA complex

HU dimers (alpha-beta dimers as well as alpha homodimers [CPX-1959]) are essential proteins during the DnaA-dependent initiation of replication. They facilitate DnaA oligomerization and proper timing of initiation of replication, potentially by suppressing dnaA binding to DNA at a low affinity binding site, I3.

Properties: HU forms a heterodimer (CPX-1958) that binds to the DnaA oligomer (CPX-1943) at the oriC.

Gene Ontology: DNA replication origin binding (GO:0003688); DNA replication initiation (GO:0006270); DnaA-HU complex (GO:1990103)

Components:
dnaA (Chromosomal replication initiator protein DnaA, UniProt P03004)
hupA (DNA-binding protein HU-alpha, UniProt P0ACF0), 1 copy
hupB (DNA-binding protein HU-beta, UniProt P0ACF4), 1 copy

Evidence: physical interaction evidence used in manual assertion (ECO:0000353); intact:EBI-6479010